MNXR112957: CDP-choline phosphohydrolase

Reaction: CDP-choline (MNXM1103046) + H2O (WATER) = CMP (MNXM1103302) + 2 H(+) (MNXM1) + phosphocholine (MNXM229)
Mass and charge balanced.
Compounds:
- CDP-choline (MNXM1103046; chebi:58779), C14H25N4O11P2, charge -1, SMILES C[N+](C)(C)CCOP(=O)([O-])OP(=O)([O-])OC[C@H]1O[C@@H](N2C=CC(N)=NC2=O)[C@H](O)[C@@H]1O
- H2O (WATER; mnx:WATER), H2O, charge 0, SMILES [H]O[H]
- CMP (MNXM1103302; chebi:60377), C9H12N3O8P, charge -2, SMILES NC1=NC(=O)N([C@@H]2O[C@H](COP(=O)([O-])[O-])[C@@H](O)[C@H]2O)C=C1
- H(+) (MNXM1; mnx:PROTON), H, charge 1, SMILES [H+]
- phosphocholine (MNXM229; chebi:295975), C5H13NO4P, charge -1, SMILES C[N+](C)(C)CCOP(=O)([O-])[O-]
EC numbers: 3.1.4; 3.6.1.53 (Mn(2+)-dependent ADP-ribose/CDP-alcohol diphosphatase)

The same reaction in each source database:
- KEGG R09538 (CDP-choline phosphohydrolase): CDP-choline + H2O <=> CMP + Choline phosphate
- MetaCyc RXN-9614: CDP-choline + H2O => CMP + phosphocholine + 2 H+
- Rhea 32487: CDP-choline + H2O = phosphocholine + CMP + 2 H(+)
- SABIO-RK 12117: H2O + CDPcholine = CMP + Choline phosphate
- ModelSEED rxn16380 (CDP-choline phosphohydrolase; ADPRibase-Mn; Mn2+-dependent ADP-ribose/CDP-alcohol diphosphatase; Mn2+-dependent ADP-ribose/CDP-alcohol pyrophosphatase; R09538): H2O + CDPcholine = CMP + 2 H+ + Phosphocholine
